CPD-18679 (cpd37048) in ModelSEED biochemistry

formula C86H155O10R6, charge 0; SMILES *CCCCCCCCCCCCC[C@@H](*)C[C@@H](C)C[C@@H](C)C[C@@H](C)C(=O)O[C@H](CCCCCCCCCCCCC*c1ccc(O[C@@H]2O[C@@H](C)[C@H](O)[C@@H](O)[C@H]2OC)cc1)C[C@@H](CCCC[C@H](C)[C@@H](C*)OC)OC(=O)[C@H](C)C[C@H](C)C[C@H](C)C[C@H](*)CCCCCCCCCCCCC*

Synonyms: C102-(2-O-methyl-alpha-L-rhamnopyranosyl) dimycocerosyl phenol-phthiocerol; C102-PGL; C102-dimycocerosyl monoglycosyl phenolphthiocerol; C102-monoglycosyl dimycocerosyl phenolphthiocerol; mycoside B

MetaCyc CPD-18679

Formed in:
- S-Adenosyl-L-methionine + CPD-18680 <=> S-Adenosyl-homocysteine + H+ + CPD-18679 (rxn41536, EC 2.1.1.M13)
Consumed in:
- dTDP-rhamnose + CPD-18679 <=> H+ + dTDP + CPD-18681 (rxn48338)